Alcohol metabolism and its contribution to tissue injuryThe average rate at which alcohol is eliminated from the body is ∼7 g/h, which translates to ∼1 drink/h
Alcohol Abuse: Critical Pathophysiological Processes and Contribution to Disease Burden. Patricia E. Molina, et al. Physiology (Bethesda). 2014 May;29(3):203-215. PMC4046814, F2

Alcohol metabolism and its contribution to tissue injuryThe average rate at which alcohol is eliminated from the body is ∼7 g/h, which translates to ∼1 drink/h. Alcohol undergoes first pass gastric metabolism by the enzyme alcohol dehydrogenase (ADH). However, most alcohol oxidation occurs in the liver. Alcohol is metabolized to acetaldehyde primarily by alcohol dehydrogenase (ALD) and the cytochrome P450 2E1 (CYP2E1). This later pathway is particularly relevant following chronic alcohol abuse. Acetaldehyde is converted to acetate in the mitochondria by the enzyme acetaldehyde dehydrogenase (ALDH) type 2. Most of the acetate produced enters the systemic circulation and is activated to acetyl coenzyme A (CoA), a key intermediate metabolite in peripheral tissues. Acetaldehyde can form adducts that can produce injury through activation of immune responses. During the oxidative process, both ADH and ALDH reactions reduce NAD+ to NADH, shifting the cellular redox ratio, thereby affecting several NAD+ requiring enzymes like lactate and pyruvate dehydrogenase and affecting pathways including glycolysis, citric acid cycle, fatty acid oxidation, and gluconeogenesis. In addition, the cytochrome P450 enzymes, particularly CYP2E1, contribute to the oxidation of alcohol to acetaldehyde, particularly at increasing alcohol concentrations as well as following their induction by chronic alcohol abuse. Because CYP2E1 is involved in oxidation of several drugs to their reactive intermediates (e.g., nitrosamines, acetaminophen, and halothane), their toxicity is enhanced in alcoholics. This pathway of alcohol oxidation results in the production of large amounts of reactive oxygen species (ROS) and is thought to be an important mechanism contributing to alcoholic liver injury. ROS are eliminated by antioxidants like glutathione (GSH) under normal conditions. Alcohol depletes cellular GSH stores, thereby further exacerbating ROS-mediated injury. ROS can interact with lipids, producing lipid peroxidation, leading to formation of reactive molecules such as malondialdehyde (MDA) and 4-hydroxy-2-nonenal (HNE), which can in turn form protein adducts. A minor fraction of alcohol metabolism occurs in peroxisomes through catalase-dependent oxidation. Alcohol can also react with glucuronic acid to form ethyl-glucuronide, a soluble, non-volatile conjugate that is readily excreted and detected in body fluids, tissue, sweat, and hair for an extended time following alcohol consumption.
